Data on one enzyme class from the literature (BRENDA) (part 1 of 2)
Reaction: 3 malonyl-CoA +
Reaction and mechanism in Arachis hypogaea: 3 malonyl-CoA + 4-coumaroyl-CoA = 4 CoA + trans-resveratrol + 4 CO2 (proposed mechanism) [Schöppner 1984]
Natural substrates and products in Arachis hypogaea: 4-coumaroyl-CoA + malonyl-CoA -> 3,4',5-trihydroxystilbene + CoA + CO2 (key enzyme of stilbene synthesis) [Schröder 1990]; 3 malonyl-CoA + 4-coumaroyl-CoA -> 4 CoA + trans-resveratrol + 4 CO2 [Lim 2011, Rimando 2012]
Substrates and products in Arachis hypogaea: 4-coumaroyl-CoA + malonyl-CoA -> 3,4',5-trihydroxystilbene + CoA + CO2 [Schröder 1990, Morita 2001]; 3-coumaroyl-CoA + malonyl-CoA -> 3,3',5-trihydroxystilbene + CoA + CO2 (9% of activity with 4-coumaroyl-CoA) [Schöppner 1984]; 4-coumaroyl-CoA + malonyl-CoA -> 3,4',5-trihydroxystilbene + CoA + CO2 (malonyl-CoA cannot be replaced by related compounds e.g. acetyl-CoA; product: trivial name resveratrol) [Schöppner 1984]; caffeoyl-CoA + malonyl-CoA -> 3,3',4',5-tetrahydroxystilbene + CoA + CO2 (8% of activity with 4-coumaroyl-CoA) [Schöppner 1984]; cinnamoyl-CoA + malonyl-CoA -> 3,5-dihydroxystilbene + CoA + CO2 (10% of activity with 4-coumaroyl-CoA) [Schöppner 1984]; dihydro-4-coumaroyl-CoA + malonyl-CoA -> 3,4',5-trihydroxybibenzyl + CoA + CO2 (13% of activity with 4-coumaroyl-CoA) [Schöppner 1984]; feruloyl-CoA + malonyl-CoA -> 3,4',5-trihydroxy-3'-methoxystilbene + CoA + CO2 (6% of activity with 4-coumaroyl-CoA) [Schöppner 1984]; 4-coumaroyl-CoA + malonyl-CoA -> 3,4',5-trihydroxystilbene + CoA + CO2 (product: 79% resveratrol, side products: 10% p-coumaroyltriacetic acid lactone, 8.6% bisnoryangonin and 1.7% naringenin) [Suh 2000]; 4-fluorocinnamoyl-CoA + malonyl-CoA -> 4'-fluoro-trans-3,5-dihydroxystyrylfuran + CoA + CO2 (product: side products: 49% bis-noryangonin and its derivatives, 8.2% 4-coumaroyltriacetic acid and 0.7% chalcone and its derivatives) [Morita 2001]; trans-3-(3-thienyl)acryloyl-CoA + malonyl-CoA -> trans-3,5-dihydroxystyrylthiophene + CoA + CO2 (product: side products: 59% bis-noryangonin and its derivatives, 18.4% 4-coumaroyltriacetic acid and 0.5% chalcone and its derivatives) [Morita 2001]; trans-3-furanacryloyl-CoA + malonyl-CoA -> trans-3,5-dihydroxystyrylfuran + CoA + CO2 (product: side products: 32% bis-noryangonin and its derivatives, 15% 4-coumaroyltriacetic acid and 0.6% chalcone and its derivatives) [Morita 2001]; 3 malonyl-CoA + 4-coumaroyl-CoA -> 4 CoA + resveratrol + 4 CO2 (product: out of three enzymes tested, only stilbene synthase from Arachis hypogaea is able to produce resveratrol from 4-coumaric acid) [Jeong 2015]
Inhibitors (-) in Arachis hypogaea: mercuribenzoate (inactivation, reactivation by excess of dithiothreitol) [Schöppner 1984]; acetyl-CoA (competitive inhibition) [Lim 2011]
Ki in Arachis hypogaea: 0.07 mM for acetyl-CoA (pH 4.0, 30°C, recombinant STS, uncompetitive inhibition) [Lim 2011]; 0.52 mM for acetyl-CoA (pH 4.0, 30°C, recombinant STS, competitive inhibition) [Lim 2011]
KM in Arachis hypogaea: 0.002 mM for 4-coumaroyl-CoA [Schöppner 1984]; 0.01 mM for malonyl-CoA [Schöppner 1984]; 0.00086 mM for malonyl-CoA (P375G mutant enzyme) [Suh 2000]; 0.002 mM for malonyl-CoA [Suh 2000]; 0.016 mM for p-Coumaroyl-CoA (P375G mutant enzyme) [Suh 2000]; 0.022 mM for p-Coumaroyl-CoA [Suh 2000]; 0.022 mM for malonyl-CoA (malonyl-CoA decarboxylation, P375G mutant enzyme) [Suh 2000]; 0.031 mM for malonyl-CoA (malonyl-CoA decarboxylation) [Suh 2000]; 0.0066 mM for trans-3-furanacryloyl-CoA [Morita 2001]; 0.0075 mM for trans-3-(3-thienyl)acryloyl-CoA [Morita 2001]; 0.0084 mM for 4-fluorocinnamoyl-CoA [Morita 2001]; 0.011 mM for 4-coumaroyl-CoA [Morita 2001]; 0.00443 mM for 4-coumaroyl-CoA (pH 4.0, 30°C, recombinant STS) [Lim 2011]
kcat in Arachis hypogaea: 0.00533 s-1 for trans-3-furanacryloyl-CoA [Morita 2001]; 0.0108 s-1 for trans-3-(3-thienyl)acryloyl-CoA [Morita 2001]; 0.0113 s-1 for 4-fluorocinnamoyl-CoA [Morita 2001]; 0.02 s-1 for 4-coumaroyl-CoA [Morita 2001]; 0.0017 s-1 for 4-coumaroyl-CoA (pH 4.0, 30°C, recombinant STS) [Lim 2011]
kcat/KM in Arachis hypogaea: 0.314 mM-1 s-1 for 4-coumaroyl-CoA (pH 4.0, 30°C, recombinant STS) [Lim 2011]
Specific activity in Arachis hypogaea: 0.0035 µmol/min/mg [Schöppner 1984]
Function in Arachis hypogaea: evolution (stilbene synthase 3 from Arachis hypogaea represents a type III PKS enzyme) [Rimando 2012]; physiological function (expression of Arachis hypogaea resveratrol synthase in Oryza sativa. Compared to the wild-type rice, in which trans-resveratrol is undetectable, in transgenic rice, the trans-resveratrol achieves up to 0.697 microg/g fresh weigt in seedlings and 3.053 microg/g dry weight in seeds. The concentration of trans-resveratrol in transgenic rice seedlings can be induced up to eight or fourfold higher by ultraviolet or dark, respectively. Simultaneously, the endogenous increase of resveratrol protects the host plant from UV-C caused damage or dark-induced senescence) [Zheng 2015]
Expression in Arachis hypogaea: up-regulated (accumulation of endogenous resveratrol and stilbene synthase mRNA occurrs rapidly and significantly in response to UV-C irradiation. Applying resveratrol before UV-C irradiation mitigates rusty spots and wilting of peanut leaves, and inhibition of resveratrol by applying 3,4-methylenedioxycinnamic acid worsens UV-C damage) [Tang 2010]
Source tissue in Arachis hypogaea: cell suspension culture [Schöppner 1984]; leaf (mRNA expression is induced by wounding and stress hormones such as ethylene, jasmonic acid and salicylic acid) [Chung 2001]; pod (high mRNA level) [Chung 2001]; root (high mRNA levels, expression is induced by yeast extract and UV) [Chung 2001]; leaf [Chung 2003]; pod [Chung 2003]; root [Chung 2003, Pan 2012]
Variants in Arachis hypogaea: G374L (no condensing activity) [Suh 2000]; P375G (product profile of p-coumaroyl condensing reaction changed to: 42% p-coumaroyltriacetic acid, 27% resveratrol, 24% bisnoryangonin and 7.3% naringenin) [Suh 2000]; expression of Arachis hypogaea stilbene synthase gene in Nicotiana benthamiana. Recombinant protein accumlates to the highest level at 72 h post-transfection. Trans-piceid accumulates as major stilbenoid compound [Condori 2009]; co-expression of stilbene synthase from Arachis hypogaea with the O-methyltransferase OMT3, EC 2.1.1.240, from Sorghum bicolor in Arabidopsis thaliana and Nicotiana tabacum, leading to production of pterostilbene, a 3,5-dimethylether derivative of resveratrol, but exhibiting significantly higher fungicidal activity in vitro and superior pharmacokinetic properties in vivo than resveratrol, overview. Accumulation of pterostilbene in both species [Rimando 2012]
Subunits in Arachis hypogaea: dimer (2 * 45000, SDS-PAGE) [Schöppner 1984]
Molecular weight in Arachis hypogaea: 45000 Da (2 * 45000, SDS-PAGE) [Schöppner 1984]; 90000 Da (gel filtration, sucrose density gradient centrifugation) [Schöppner 1984]
pH optimum in Arachis hypogaea: 7.5-8.5 [Schöppner 1984]; 4 (assay at) [Lim 2011]
Temperature optimum in Arachis hypogaea: 30 °C (assay at) [Lim 2011]
Storage in Arachis hypogaea: -20°C, 1 mM dithiothreitol, 10% sucrose, 3 weeks, 30% loss of activity [Schöppner 1984]
Crystal structure in Arachis hypogaea: the apo form and enzyme in complex with resveratrol, sitting drop vapor diffusion method [Shomura 2005]
Cloning in Arachis hypogaea: sequence alignment with naringenin-chalcone synthase, EC 2.3.1.74 [Lanz 1991]; expression of wild-type, P375G and G374L mutant enzyme in Escherichia coli [Suh 2000]; expression in Escherichia coli [Morita 2001]; gene sts, phylogenetic analysis, sequence comparisons and homology modeling, overview. Expression of His6-tagged STS in Escherichia coli strain BL21 Star, functional co-expression with 4-coumaroyl:CoA ligase, 4CL, from Petroselinum crispum or Arabidopsis thaliana in Escherichia coli strain BW27784 leading to resveratrol biosynthesis [Lim 2011]; co-expression of AhSTS3 with Sorghum bicolor O-methyltransferase OMT3, EC 2.1.1.240, in Arabidopsis thaliana and Nicotiana tabacum using the CaMV 35S promoter and the Agrobacterium tumefaciens transfection method, quantitative realtime RT-PCR expression analysis in transgenic leaf samples, phenotypic analysis of pCRO1 transformants, overview. Subcloning in Escherichia coli. Binary vector construction [Rimando 2012]; RS gene DNA and amino acid sequence determination and analysis, phylogenetic analysis, subcloning of the RS gene from peanut roots in Escherichia coli strain DH5alpha, expression in Escherichia coli strain BL21 (DE3). Transgenic expression of resveratrol synthase from Arachis hypogaea in Ipomoea batatas using Agrobacterium tumefaciens strain LBA4404 transfection method, transfection of leaves and stem sections, method, overview [Pan 2012]; expression in Escherichia coli and Oryza sativa [Zheng 2015]
Purification in Arachis hypogaea: ammonium sulfate, DE52 cellulose, hydroxylapatite [Schöppner 1984]; recombinant resveratrol synthase, Ni2+-iminodiacetic acid-Sepharose [Suh 2000]; recombinant resveratrol synthase, Ni-affinity chromatography [Morita 2001]; recombinant His6-tagged STS from Escherichia coli strain BL21 Star by nickel affinity chromatography [Lim 2011]
Application in Arachis hypogaea: agriculture (accumulation of endogenous resveratrol and stilbene synthase mRNA occurrs rapidly and significantly in response to UV-C irradiation. Applying resveratrol before UV-C irradiation mitigates rusty spots and wilting of peanut leaves, and inhibition of resveratrol by applying 3,4-methylenedioxycinnamic acid worsens UV-C damage) [Tang 2010]; analysis (use of expression of stilbene synthases in Nicotiana benthamiana via Agrobacterium tumefaciens-mediated transient expression as a rapid and direct approach to perform functional analysis of stilbene synthases) [Condori 2009]; synthesis (synthesis of resveratrol from 4-coumaric acid upon coexpression with cinnamate/4-coumarate:coenzyme A ligase in Escherichia coli) [Jeong 2015]; agriculture (expression of Arachis hypogaea resveratrol synthase in Oryza sativa. Compared to the wild-type rice, in which trans-resveratrol is undetectable, in transgenic rice, the trans-resveratrol achieves up to 0.697 microg/g fresh weigt in seedlings and 3.053 microg/g dry weight in seeds. The concentration of trans-resveratrol in transgenic rice seedlings can be induced up to eight or fourfold higher by ultraviolet or dark, respectively. Simultaneously, the endogenous increase of resveratrol protects the host plant from UV-C caused damage or dark-induced senescence) [Zheng 2015]
Organism in Arachis hypogaea: L. var. Jinpoong [Chung 2003]
Natural substrates and products in Vitis vinifera: 3 malonyl-CoA + 4-coumaroyl-CoA -> 4 CoA + trans-resveratrol + 4 CO2 [Wang 2009, Lim 2011, Tang 2011]
Substrates and products in Vitis vinifera: 4-coumaroyl-CoA + malonyl-CoA -> 3,4',5-trihydroxystilbene + CoA + CO2 [Versari 2001]
Inhibitors (-) in Vitis vinifera: acetyl-CoA (competitive inhibition) [Lim 2011]
Ki in Vitis vinifera: 0.02 mM for acetyl-CoA (pH 4.0, 30°C, uncompetitive inhibition) [Lim 2011]; 0.46 mM for acetyl-CoA (pH 4.0, 30°C, competitive inhibition) [Lim 2011]
KM in Vitis vinifera: 0.00856 mM for 4-coumaroyl-CoA (pH 4.0, 30°C, recombinant STS) [Lim 2011]
kcat in Vitis vinifera: 0.003 s-1 for 4-coumaroyl-CoA (pH 4.0, 30°C, recombinant STS) [Lim 2011]
kcat/KM in Vitis vinifera: 0.21 mM-1 s-1 for 4-coumaroyl-CoA (pH 4.0, 30°C, recombinant STS) [Lim 2011]
Function in Vitis vinifera: metabolism (stilbene synthase is a pivotal enzyme that catalyzes the biosynthesis of resveratrol) [Tang 2011]
Expression in Vitis vinifera: up-regulated (significant accumulation of STS mRNA and new STS protein during early heat acclimation) [Wang 2008]; up-regulated (UV-C irradiation leads to intense accumulation of enzyme and its product resveratrol) [Wang 2009]; up-regulated (UV-C irradiation intensely stimulates STS in grape leaves, increasing the resveratrol level) [Wang 2009]; up-regulated (UV-induced increase in stilbene synthase amount is developmental stage-dependent and time course-dependent, with response of stiblene synthase being postponed concomitantly with the progressive development of berry) [Pan 2009]; up-regulated (STS is induced by UV-C irradiation. UV-induced STS occurs in palisade tissues of grape leaves and phloem tissues of grape leaf veins, stems, and roots) [Tang 2011]; R2R3-MYB-type transcription factors MYB14 and MYB15 strongly coexpress with STS genes, both in leaf tissues under biotic and abiotic stress and in the skin and seed of healthy developing berries during maturation. MYB14 and MYB15 specifically activate the promoters of STS genes, and the ectopic expression of MYB15 in grapevine hairy roots results in increased STS expression and in the accumulation of glycosylated stilbenes in planta [Höll 2013]
Localisation in Vitis vinifera: cell wall (stilbene synthase is found predominantly within vesicles (of varying size), along the plasma membrane and in the cell wall, suggesting protein secretion in the apoplast compartment) [Fornara 2008]; vesicle (stilbene synthase is found predominantly within vesicles (of varying size), along the plasma membrane and in the cell wall, suggesting protein secretion in the apoplast compartment) [Fornara 2008]; cell wall [Wang 2009, Tang 2011]; cell wall (root, stem, and leaf) [Wang 2009]; cytoplasm (root, stem, and leaf) [Wang 2009]; vacuole (root) [Wang 2009]; cell wall (mainly located on the cell wall, secondary cell wall and chloroplast of the skin tissues during berry development) [Pan 2009]; chloroplast (mainly located on the cell wall, secondary cell wall and chloroplast of the skin tissues during berry development) [Pan 2009]; chloroplast (only in chloroplasts in mesophyll) [Tang 2011]; cytoplasm [Tang 2011]; nucleus (of the phloem in stems and roots) [Tang 2011]
Source tissue in Vitis vinifera: berry (UV-light greatly stimulates resveratrol synthase mRNA accumulation in berry skin, a weak accumulation is observed during wilting i.e. the post-harvest drying process) [Versari 2001]; fruit (a high level in the early stages from 20 to 30 day after full bloom, decreases gradually from 40 to 50 day after full bloom, then reaches the second peak at the ripe stage at 70 day after full bloom, and finally the third peak at the ripe stage at 120 day after full bloom. Stilbene synthase protein already increases at 1 h after incubation at 38°C, reaching a maximum at 8 h before decreasing to the control level. The transcription of stilbene synthase gene is enhanced by heat acclimation) [Wang 2008]; fruit (high protein level in the early stages from 20 to 30 days after full bloom, which decrease gradually from 40 to 50 days after full bloom, then reaches the second peak at the ripe stage at 70 days after full bloom, and finally the third peak at the ripe stage at 120 days after full bloom) [Wang 2008]; fruit (stilbene synthase is found in berry exocarp tissues during all stages of fruit development. The stilbene synthase signal decreases gradually from exocarp to mesocarp, where the protein is detected only occasionally. STS localization is the same before and after veraison, the relatively short developmental period during which the firm green berries begin to soften and change color) [Fornara 2008]; axillary bud [Wang 2009]; axillary bud (accumulation of product resveratrol) [Wang 2009]; leaf (low accumulation of product resveratrol, highest level of stilbene synthase mRNA and protein among the tissues analyzed) [Wang 2009]; leaf (highest STS content, lowest resveratrol content) [Wang 2009]; immunohistochemical analysis of the tissue-specific distribution of STS in different organs, overview. Distribution of resveratrol and STS in grape is organ-specific and tissue-specific. Highest content of resveratrol occurs in the stem phloems, followed by axillary buds, roots, stem xylems, shoot tips and petioles; and lowest in leaves [Wang 2009]; petiole [Wang 2009, Tang 2011]; petiole (accumulation of product resveratrol) [Wang 2009]; root [Wang 2009, Tang 2011]; root (accumulation of product resveratrol) [Wang 2009]; shoot tip [Wang 2009]; shoot tip (accumulation of product resveratrol) [Wang 2009]; stem (most accumulation of product resveratrol in stem phloem) [Wang 2009]; stem (stem phloems show a high resveratrol content) [Wang 2009]
Source tissue in Vitis vinifera: berry (skin of berry) [Pan 2009]; leaf [Tang 2011]; immunohistochemical analysis of the tissue-specific distribution of STS in different organs, overview. Distribution of resveratrol and STS in grape is organ-specific and tissue-specific [Tang 2011]; phloem [Tang 2011]; stem [Tang 2011]
Variants in Vitis vinifera: expression of the Vitis vinifera cDNA encoding stilbene synthase in Lycopersicon esculentum leads to accumulation of trans-resveratrol and trans-piceid, in particular in the skin of the mature fruits. Transgenic fruits contain low levels of trans-resveratrol, their the total antioxidant capability and ascorbate content increases significantly [DIntrono 2009]
Subunits in Vitis vinifera: x * 43000, recombinant STS, SDS-PAGE [Wang 2009]
Molecular weight in Vitis vinifera: 43000 Da (x * 43000, recombinant STS, SDS-PAGE) [Wang 2009]
pH optimum in Vitis vinifera: 4 (assay at) [Lim 2011]
Temperature optimum in Vitis vinifera: 30 °C (assay at) [Lim 2011]
Cloning in Vitis vinifera: production of the resveratrol beta-glucoside piceid by Saccharomyces cerevisiae by introduction of two key enzymes that are not present in Saccharomyces cerevisiae, coenzyme-A ligase and resveratrol synthase [Becker 2003]; transformation of Carica papaya with Vitis vinifera stilbene synthase construct pVst1, containing the Vst1 gene and its pathogen-inducible promoter. RNA transcripts of stilbene synthase and resveratrol glycoside are induced in plant lines transformed with the grapevine pVst1 construct shortly after pathogen inoculation, and the transformed papaya lines exhibit increased resistance to Phytophthora palmivora [Zhu 2004]; Populus alba is transformed with a construct containing cDNA insert encoding stilbene synthase under the control of the cauliflower mosaic virus 35S promoter and a kanamycin resistance gene [Giorcelli 2004]; resveratrol synthase genes vst1 and vst2 from Vitis vinifera stably expressed in Triticum aestivum. Heterologous vst1 and vst2 genes retain their inducibility in wheat [Serazetdinova 2005]; the introduction of the stilbene synthase gene enhances the natural antiradical activity of Lycopersicon esculentum mill [Morelli 2006]; Pisum sativum is transformed via Agrobacterium tumefaciens-mediated gene transfer with pGPTV binary vectors containing the stilbene synthase (Vst1) from Vitis vinifera L. driven by its own elicitor-inducible promoter [Richter 2006]; the stilbene synthase gene is isolated from Vitis vinifera L. is cloned under control of the seed-specific napin promotor and introduced into Brassica napus by Agrobacterium-mediated co-transformation together with a ds-RNA-interference construct deduced from the sequence of the key enzyme for sinapate ester biosynthesis biosynthesis, UDP-glucose:sinapate glucosyltransferase [Huesken 2005]; the stilbene synthase gene (vst1) from Vitis vinifera L. is cloned into pCLKSCLA25. The expression of vst1 gene contributes to the accumulation of trans-reveratrol from 3.4 to 8.7 microg/g fresh weight in different marker-free transgenic tomato lines [Ma 2009]; Humulus lupulus plants of the Tettnang variety are transformed with a gene encoding for STS from grapevine. Under the control of the constitutive 35S cauliflower mosaic virus promoter, expression of the transgene results in accumulation of resveratrol and high levels of its glycosylated derivatives in leaves and inflorescences. Piceid, the predominant derivative, reaches a concentration of up to 560 microg/g of fresh weight in hop cones, whereas no stilbenes are detected in nontransformed controls (wild type). In Humulus lupulus constitutive expression of sts interferes neither with plant development nor with the biosynthesis of secondary metabolites relevant for the brewing industry. Since resveratrol is a well-known phytoalexin and antioxidant, transgenic Humulus lupulus plants could display enhanced pathogen resistance against microbial pathogens, exhibit new beneficial properties for health, and open new venues for metabolic engineering [Schwekendiek 2007]
Cloning in Vitis vinifera: expression in Escherichia coli [Wang 2008]; expression of fusion enzymes in Escherichia coli [Wang 2008]; gene sts, phylogenetic analysis, sequence comparisons and homology modeling, overview. Expression of His6-tagged STS in Escherichia coli strain BL21 Star, functional co-expression with 4-coumaroyl:CoA ligase, 4CL, from Petroselinum crispum or Arabidopsis thaliana in Escherichia coli strain BW27784 leading to resveratrol biosynthesis [Lim 2011]
Purification in Vitis vinifera: recombinant fusion enzyme [Wang 2008]; recombinant His6-tagged STS from Escherichia coli strain BL21 Star by nickel affinity chromatography [Lim 2011]
Application in Vitis vinifera: agriculture (Carica papaya is transformed with Vitis vinifera stilbene synthase construct pVst1, containing the Vst1 gene and its pathogen-inducible promoter. RNA transcripts of stilbene synthase and resveratrol glycoside are induced in plant lines transformed with the grapevine pVst1 construct shortly after pathogen inoculation, and the transformed papaya lines exhibit increased resistance to Phytophthora palmivora) [Zhu 2004]; pharmacology (expression of the stilbene synthase gene from Vitis vinifera in transgenic Populus alba results in high accumulation of the antioxidant resveratrol glucosides) [Giorcelli 2004]; agriculture (expression of the Vitis vinifera cDNA encoding stilbene synthase in Lycopersicon esculentum leads to accumulation of trans-resveratrol and trans-piceid, in particular in the skin of the mature fruits. Transgenic fruits contain low levels of trans-resveratrol, their the total antioxidant capability and ascorbate content increases significantly) [DIntrono 2009]; synthesis (in Silybum marinum cell cultures stably transformed with Vitis vinifera stilbene synthase 3, the epression of the transgene leads to extracellular trans-resveratrol accumulation at the level of milligrams per litre under elicitation. Resveratrol synthesis occurs at the expense of coniferyl alcohol) [Hidalgo 2017a]; synthesis (expression of stilbene synthase from Vitis vinifera and/or the transcription factor MYB12 from Arabidopsis thaliana in tobacco hairy root cultures. The transgenic cultures are able to biosynthesize stilbenes, achieving a production of 40 microg/L of trans-resveratrol, which is partially metabolized into trans-piceatannol and trans-pterostilbene (up to 2.2 microg/l and 86.4 microg/l, respectively), as well as its glucoside piceid (up to 339.7 microg/l)) [Hidalgo 2017b]

Enzyme: EC 2.3.1.95: trihydroxystilbene synthase.
Synonyms: AhSTS3, malonyl-CoA:4-coumaroyl-CoA malonyltransferase, resveratrol synthase, SbCHS8, SbSTS1, stilbene synthase, stilbene synthase 1, stilbene synthase 3, stilbene synthase-type polyketide synthase enzyme, STS, STS-type PKS enzyme, STS1, STS6, STS7, synthase, resveratrol, vst1
KEGG pathways: Biosynthesis of secondary metabolites; Stilbenoid, diarylheptanoid and gingerol biosynthesis
MetaCyc pathways: pinosylvin metabolism; resveratrol biosynthesis
Protein in Arachis hypogaea: peanut [Schröder 1990, Lanz 1991, Schöppner 1984]; studied in [Suh 2000, Chung 2003, Shomura 2005]; L. var. Jinpoong [Chung 2001]; P51069 [Morita 2001, Rimando 2012]; Q2VT95 [Tang 2010, Condori 2009]; gene sts [Lim 2011]; Q2VT95 (cv. Yueyou (or Guangdong Oil) No. 7) [Pan 2012]; STS (K7XD27) [Jeong 2015]; P20178 [Zheng 2015]
Names used in Arachis hypogaea: STS [Shomura 2005, Lim 2011]; stilbene synthase [Lim 2011]; AhSTS3 [Rimando 2012]; stilbene synthase 3 [Rimando 2012]; stilbene synthase-type polyketide synthase enzyme [Rimando 2012]; STS-type PKS enzyme [Rimando 2012]; resveratrol synthase [Pan 2012]; stilbene synthase 1 [Zheng 2015]
Protein in Vitis vinifera: grape, L. cv. Corvina [Versari 2001]; studied in [Becker 2003, Zhu 2004, Giorcelli 2004, Serazetdinova 2005, Morelli 2006, Richter 2006, Huesken 2005, Schwekendiek 2007, DIntrono 2009]; VINST1 (P28343) [Ma 2009]; STS (A8I4W6) (STS (A8I4W6): L. cv. Cabernet Sauvignon) [Wang 2008]; cultivar Nebbiolo clone 34 [Fornara 2008]; STS (A8I4W6) (cv. Cabernet Sauvignon) [Wang 2009, Tang 2011]; STS (A8I4W6) [Pan 2009, Höll 2013]; gene sts [Lim 2011]; VIT_16s0100g01030 (P51071) (isoform stilbene synthase 3) [Hidalgo 2017a]; VIT_16s0100g01040 (F6HP26) [Hidalgo 2017b]
Names used in Vitis vinifera: stilbene synthase [Giorcelli 2004, Huesken 2005, Wang 2009, Lim 2011, Tang 2011]; resveratrol synthase [Serazetdinova 2005]; stilbene synthase 1 [Ma 2009]; vst1 [Ma 2009]; STS [Schwekendiek 2007, Wang 2008, Wang 2009, Lim 2011, Tang 2011]; STS1 [Fornara 2008]; malonyl-CoA:4-coumaroyl-CoA malonyltransferase [Wang 2009]; stilbene synthase 3 [Hidalgo 2017a]; VIT_16s0100g01030 [Hidalgo 2017a]; VIT_16s0100g01040 [Hidalgo 2017b]

References:
[Schröder 1990] Schröder, J.; Schröder, G. Stilbene and chalcone synthases: Related enzymes with key functions in plant-specific pathways (1990), Z. Naturforsch. C, 45c, 1-8.
[Lanz 1991] Lanz, T.; Tropf, S.; Marner, F.J.; Schröder, J.; Schröder, G. The role of cysteines in polyketide synthases. Site-directed mutagenesis of resveratrol and chalcone synthases, two key enzymes in different plant-specific pathways (1991), J. Biol. Chem., 266, 9971-9976.
[Schöppner 1984] Schöppner, A.; Kindl, H. Purification and properties of a stilbene synthase from induced cell suspension cultures of peanut (1984), J. Biol. Chem., 259, 6806-6811.
[Suh 2000] Suh, D.Y.; Fukuma, K.; Kagami, J.; Yamazaki, Y.; Shibuya, M.; Ebizuka, Y.; Sankawa, U. Identification of amino acid residues important in the cyclization reactions of chalcone and stilbene synthases (2000), Biochem. J., 350, 229-235.
[Chung 2001] Chung, I.M.; Park, M.R.; Rehman, S.; Yun, S.J. Tissue specific and inducible expression of resveratrol synthase gene in peanut plants (2001), Mol. Cell, 12, 353-359.
[Versari 2001] Versari, A.; Parpinello, G.P.; Tornielli, G.B.; Ferrarini, R.; Giulivo, C. Stilbene compounds and stilbene synthase expression during ripening, wilting, and UV treatment in grape cv. Corvina (2001), J. Agric. Food Chem., 49, 5531-5536.
[Morita 2001] Morita, H.; Noguchi, H.; Schroder, J.; Abe, I. Novel polyketides synthesized with a higher plant stilbene synthase (2001), Eur. J. Biochem., 268, 3759-3766.
[Chung 2003] Chung, I.M.; Park, M.R.; Chun, J.C.; Yun, S.J. Resveratrol accumulation and resveratrol synthase gene expression in response to abiotic stresses and hormones in peanut plants (2003), Plant Sci., 164, 103-109.
[Becker 2003] Becker, J.V.; Armstrong, G.O.; van der Merwe, M.J.; Lambrechts, M.G.; Vivier, M.A.; Pretorius, I.S. Metabolic engineering of Saccharomyces cerevisiae for the synthesis of the wine-related antioxidant resveratrol (2003), FEMS Yeast Res., 4, 79-85.
[Zhu 2004] Zhu, Y.J.; Agbayani, R.; Jackson, M.C.; Tang, C.S.; Moore, P.H. Expression of the grapevine stilbene synthase gene VST1 in papaya provides increased resistance against diseases caused by Phytophthora palmivora (2004), Planta, 220, 241-250.
[Shomura 2005] Shomura, Y.; Torayama, I.; Suh, D.Y.; Xiang, T.; Kita, A.; Sankawa, U.; Miki, K. Crystal structure of stilbene synthase from Arachis hypogaea (2005), Proteins, 60, 803-806.
[Giorcelli 2004] Giorcelli, A.; Sparvoli, F.; Mattivi, F.; Tava, A.; Balestrazzi, A.; Vrhovsek, U.; Calligari, P.; Bollini, R.; Confalonieri, M. Expression of the stilbene synthase (StSy) gene from grapevine in transgenic white poplar results in high accumulation of the antioxidant resveratrol glucosides (2004), Transgenic Res., 13, 203-214.
[Serazetdinova 2005] Serazetdinova, L.; Oldach, K.H.; Loerz, H. Expression of transgenic stilbene synthases in wheat causes the accumulation of unknown stilbene derivatives with antifungal activity (2005), J. Plant Physiol., 162, 985-1002.
[Morelli 2006] Morelli, R.; Das, S.; Bertelli, A.; Bollini, R.; Lo Scalzo, R.; Das, D.K.; Falchi, M. The introduction of the stilbene synthase gene enhances the natural antiradical activity of Lycopersicon esculentum mill (2006), Mol. Cell. Biochem., 282, 65-73.
[Richter 2006] Richter, A.; Jacobsen, H.J.; de Kathen, A.; de Lorenzo, G.; Briviba, K.; Hain, R.; Ramsay, G.; Kiesecker, H. Transgenic peas (Pisum sativum) expressing polygalacturonase inhibiting protein from raspberry (Rubus idaeus) and stilbene synthase from grape (Vitis vinifera) (2006), Plant Cell Rep., 25, 1166-1173.
[Huesken 2005] Huesken, A.; Baumert, A.; Milkowski, C.; Becker, H.C.; Strack, D.; Moellers, C. Resveratrol glucoside (Piceid) synthesis in seeds of transgenic oilseed rape (Brassica napus L.) (2005), Theor. Appl. Genet., 111, 1553-1562.
[Ma 2009] Ma, B.G.; Duan, X.Y.; Niu, J.X.; Ma, C.; Hao, Q.N.; Zhang, L.X.; Zhang, H.P. Expression of stilbene synthase gene in transgenic tomato using salicylic acid-inducible Cre/loxP recombination system with self-excision of selectable marker (2009), Biotechnol. Lett., 31, 163-169.
[Schwekendiek 2007] Schwekendiek, A.; Spring, O.; Heyerick, A.; Pickel, B.; Pitsch, N.T.; Peschke, F.; de Keukeleire, D.; Weber, G. Constitutive expression of a grapevine stilbene synthase gene in transgenic hop (Humulus lupulus L.) yields resveratrol and its derivatives in substantial quantities (2007), J. Agric. Food Chem., 55, 7002-7009.
[Wang 2008] Wang, W.; Wan, S.B.; Zhang, P.; Wang, H.L.; Zhan, J.C.; Huang, W.D. Prokaryotic expression, polyclonal antibody preparation of the stilbene synthase gene from grape berry and its different expression in fruit development and under heat acclimation (2008), Plant Physiol. Biochem., 46, 1085-1092.
[Fornara 2008] Fornara, V.; Onelli, E.; Sparvoli, F.; Rossoni, M.; Aina, R.; Marino, G.; Citterio, S. Localization of stilbene synthase in Vitis vinifera L. during berry development (2008), Protoplasma, 233, 83-93.
[Tang 2010] Tang, K.; Zhan, J.C.; Yang, H.R.; Huang, W.D. Changes of resveratrol and antioxidant enzymes during UV-induced plant defense response in peanut seedlings (2010), J. Plant Physiol., 167, 95-102.
[DIntrono 2009] DIntrono, A.; Paradiso, A.; Scoditti, E.; DAmico, L.; De Paolis, A.; Carluccio, M.A.; Nicoletti, I.; DeGara, L.; Santino, A.; Giovinazzo, G. Antioxidant and anti-inflammatory properties of tomato fruits synthesizing different amounts of stilbenes (2009), Plant Biotechnol. J., 7, 422-429.
[Condori 2009] Condori, J.; Medrano, G.; Sivakumar, G.; Nair, V.; Cramer, C.; Medina-Bolivar, F. Functional characterization of a stilbene synthase gene using a transient expression system in planta (2009), Plant Cell Rep., 28, 589-599.
[Wang 2009] Wang, W.; Tang, K.; Yang, H.R.; Wen, P.F.; Zhang, P.; Wang, H.L.; Huang, W.D. Distribution of resveratrol and stilbene synthase in young grape plants (Vitis vinifera L. cv. Cabernet Sauvignon) and the effect of UV-C on its accumulation (2009), Plant Physiol. Biochem., 48, 142-152.
[Pan 2009] Pan, Q.; Wang, L.; Li, J. Amounts and subcellular localization of stilbene synthase in response of grape berries to UV irradiation (2009), Plant Sci., 176, 360-366.
[Lim 2011] Lim, C.; Fowler, Z.; Hueller, T.; Schaffer, S.; Koffas, M. High-yield resveratrol production in engineered Escherichia coli (2011), Appl. Environ. Microbiol., 77, 3451-3460.
[Rimando 2012] Rimando, A.M.; Pan, Z.; Polashock, J.J.; Dayan, F.E.; Mizuno, C.S.; Snook, M.E.; Liu, C.J.; Baerson, S.R. In planta production of the highly potent resveratrol analogue pterostilbene via stilbene synthase and O-methyltransferase co-expression (2012), Plant Biotechnol. J., 10, 269-283.
[Pan 2012] Pan, L.P.; Yu, S.L.; Chen, C.J.; Li, H.; Wu, Y.L.; Li, H.H. Cloning a peanut resveratrol synthase gene and its expression in purple sweet potato (2012), Plant Cell Rep., 31, 121-131.
[Tang 2011] Tang, K.; Fang, F.; Yang, H.; Huang, W. Effect of UV-C irradiation on stilbene synthase localization in young grape plants (2011), Russ. J. Plant Physiol., 58, 603-614.
[Jeong 2015] Jeong, Y.J.; Woo, S.G.; An, C.H.; Jeong, H.J.; Hong, Y.S.; Kim, Y.M.; Ryu, Y.B.; Rho, M.C.; Lee, W.S.; Kim, C.Y. Metabolic engineering for resveratrol derivative biosynthesis in Escherichia coli (2015), Mol. Cells, 38, 318-326.
[Höll 2013] Höll, J.; Vannozzi, A.; Czemmel, S.; Donofrio, C.; Walker, A.; Rausch, T.; Lucchin, M.; Boss, P.; Dry, I.; Bogsa, J. The R2R3-MYB transcription factors MYB14 and MYB15 regulate stilbene biosynthesis in Vitis vinifera (2013), Plant Cell, 25, 4135-4149.
[Zheng 2015] Zheng, S.; Zhao, S.; Li, Z.; Wang, Q.; Yao, F.; Yang, L.; Pan, J.; Liu, W. Evaluating the effect of expressing a peanut resveratrol synthase gene in rice (2015), PLoS ONE, 10, e0136013.
[Hidalgo 2017a] Hidalgo, D.; Martinez-Marquez, A.; Cusido, R.; Bru-Martixadnez, R.; Palazon, J.; Corchete, P. Silybum marianum cell cultures stably transformed with Vitis vinifera stilbene synthase accumulate t-resveratrol in the extracellular medium after elicitation with methyl jasmonate or methylated beta-cyclodextrins (2017), Eng. Life Sci., 17, 686-694 .
[Hidalgo 2017b] Hidalgo, D.; Georgiev, M.; Marchev, A.; Bru-Martixadnez, R.; Cusido, R.; Corchete, P.; Palazon, J. Tailoring tobacco hairy root metabolism for the production of stilbenes (2017), Sci. Rep., 7, 17976 .